2-methyl-1,4-benzoquinone
Homo sapiens, Comparative Toxicogenomics Database, MeSH C042889

2-methyl-1,4-benzoquinone results in decreased activity of protein:
- CASP3 (PMID 17051661)
